pelargonidin 3-O-(6-caffeoylglucoside) 5-O-(6-O-malonylglucoside) 4'''-malonyltransferase
EC 2.3.1.214
Class: Transferases > Acyltransferases > Transferring groups other than aminoacyl groups
Systematic name: malonyl-CoA:4'''-demalonylsalvianin 4'''-O-malonyltransferase
Also called: malonyl-CoA:anthocyanin 5-glucoside 4'''-O-malonyltransferase; Ss5MaT2

## Reaction
- malonyl-CoA + 4'''-demalonylsalvianin = CoA + salvianin

## Reactions in KEGG
- 4'''-Demalonylsalvianin + Malonyl-CoA <=> Salvianin + CoA (R06800)

## Substrates
- malonyl-CoA; 4'''-demalonylsalvianin

## Products
- CoA; salvianin

## Pathways
- Anthocyanin biosynthesis (map00942)
- Biosynthesis of secondary metabolites (map01110)

## Comment
- Isolated from the plant Salvia splendens (scarlet sage).

## Orthologs
- anthocyanin 5-O-glucoside-4'''-O-malonyltransferase (5MaT2, K12935)

## History
- EC 2.3.1.214 created 2013

## References
- Suzuki H et al. Identification and characterization of a novel anthocyanin malonyltransferase from scarlet sage (Salvia splendens) flowers: an enzyme that is phylogenetically separated from other anthocyanin acyltransferases. Plant J 38:994-1003 (2004) PMID:15165190
